Pathway figure: Heatmaps illustrating the cell proteomic expression profiles of focal adhesion KEGG pathway in the sequential cell type SeCT in vitro model
Paper: In vitro Host-Parasite Models Combined With Proteomics Reveal Cell Type-Specific Responses of Early Migrating Fasciola hepatica Juveniles. Marta López-García, et al. Mol Cell Proteomics. 2026 Apr;25(4). PMC13068557, F8
Text mining of the figure suggests these Homo sapiens genes: VWF, PLG, CAV1, ITGB1, ITGA1, SHC1, FYN, PTK2, SRC, BCAR1, PIK3CA, PXN, SOS1, HRAS, FLNA, GRB2, PTEN, CRK, DOCK1, RHOA, ROCK1, RAF1, VCL, ZYX, RAC1, BRAF, RAP1A, ILK, MAP2K1, PAK1, MYLK, DIAPH1, JUN, GSK3B, ELK1, XIAP, BCL2, CCND1, CTNNB1, ACTB, C5, C3, C6

Caption: Heatmaps illustrating the cell proteomic expression profiles of focal adhesion KEGG pathway in the sequential cell type SeCT in vitro model.A, proteomic profile in intestinal epithelial cells (SIECs) incubated with FhNEJ (C1) and SIECs incubated in the absence of FhNEJ (C5), respective squares. B, proteomic profile in mesothelial cells (MCs) incubated with FhNEJ that had been previously incubated with SIEC (C1), MCs incubated with FhNEJ that had been previously maintained alone for 3 h (C3) and MCs incubated alone (C6), respective squares. Each square highlights the specific experimental condition represented in the heatmap, enabling direct visual comparison between groups. Expression levels are shown using a gradient color scale ranging from blue to red, representing low to high abundance, respectively. Membrane-associated proteins are displayed in the membrane compartment of the pathway diagram, while cytosolic proteins appear in the cytosolic compartment. Protein identifiers correspond to KEGG pathway annotations. KEGG, Kyoto Encyclopedia of Genes and Genomes; SeCT, sequential cell type
